KCNA3 homotetramer
Homo sapiens, CORUM

Functions: voltage-gated potassium channel activity; potassium ion transport; voltage-gated potassium channel complex; potassium ion transmembrane transport
Drugs: Fampridine (4-aminopyridine) inhibits activity of KCNA3 homotetramer (PMID:10420013).
Cell line: T cells
Purification: electron microscopy
Reference: PMID 8868051

Subunits (1):
- KCNA3 (potassium voltage-gated channel subfamily A member 3): Potassium voltage-gated channel subfamily A member 3; 4 copies
